sparfloxacin
Canis lupus familiaris, Comparative Toxicogenomics Database, MeSH C061363

Effects on cell and tissue processes:
- sparfloxacin results in decreased regulation of heart rate, in Heart (PMID 11076691)
